Curated chemical-gene interactions, Comparative Toxicogenomics Database
Organism: Chironomus tentans

The compound results in decreased expression of mRNA:
- HBA, HBB (PMID 16624371)

The compound results in increased expression of mRNA:
- HBA, HBB (PMID 16624371)

Compound: lead nitrate (MeSH C017461)
